RHEA:34079: a 1,2-diacyl-sn-glycero-3-phospho-(1'-sn-glycero-3'-phosphate) + ADP + H(+) = a 1,2-diacyl-sn-glycero-3-phospho-(1'-sn-glycerol) + ATP

Left side:
- a 1,2-diacyl-sn-glycero-3-phospho-(1'-sn-glycero-3'-phosphate) [1-(3-sn-phosphatidyl)-sn-glycerol 3-phosphate(3−)]: CHEBI:60110; formula C8H11O13P2R2, charge -3; SMILES *C(=O)OC[C@H](COP(=O)([O-])OC[C@@H](O)COP(=O)([O-])[O-])OC(*)=O
- ADP [ADP(3−)]: CHEBI:456216; formula C10H12N5O10P2, charge -3; SMILES Nc1ncnc2c1ncn2[C@@H]1O[C@H](COP(=O)([O-])OP(=O)([O-])[O-])[C@@H](O)[C@H]1O
- H(+) [hydron]: CHEBI:15378; formula H, charge 1; SMILES [H+]
Right side:
- a 1,2-diacyl-sn-glycero-3-phospho-(1'-sn-glycerol) [1,2-diacyl-sn-glycero-3-phospho-(1'-sn-glycerol)(1−)]: CHEBI:64716; formula C8H12O10PR2, charge -1; SMILES *C(=O)OC[C@H](COP(=O)([O-])OC[C@@H](O)CO)OC(*)=O
- ATP [ATP(4−)]: CHEBI:30616; formula C10H12N5O13P3, charge -4; SMILES Nc1ncnc2c1ncn2[C@@H]1O[C@H](COP(=O)([O-])OP(=O)([O-])OP(=O)([O-])[O-])[C@@H](O)[C@H]1O
Reaction SMILES (left to right): *C(=O)OC[C@H](COP(=O)([O-])OC[C@@H](O)COP(=O)([O-])[O-])OC(*)=O.NC1=NC=NC2=C1N=CN2[C@@H]1O[C@H](COP(=O)([O-])OP(=O)([O-])[O-])[C@@H](O)[C@H]1O.[H+]>>*C(=O)OC[C@H](COP(=O)([O-])OC[C@@H](O)CO)OC(*)=O.NC1=NC=NC2=C1N=CN2[C@@H]1O[C@H](COP(=O)([O-])OP(=O)([O-])OP(=O)([O-])[O-])[C@@H](O)[C@H]1O
Status: approved, chemically balanced.
Cross-references: EcoCyc RXN0-5223; MetaCyc RXN0-5223

Literature: PMID:17351295
